β-alanine betaine biosynthesis

Organisms with evidence: Limonium latifolium
Source: PlantCyc 17.0

Steps:
1. S-adenosyl-L-methionine + β-alanine => H+ + N-methyl-β-alanine + S-adenosyl-L-homocysteine (EC 2.1.1.49)
   enzyme: N-methyltransferase [Limonium latifolium], gene not recorded; inhibited by S-adenosyl-L-homocysteine, propanoate; evidence: PMID 11457974. Note: The homodimeric N-methyltransferase isolated from Limonium latifolium leaf tissue catalyze all three step of the β-alanine betaine biosynthesis from β-alanine. The apparent Km values for the three substrates (β-alanine, N-methyl-β-alanine and N,N-dimethyl-β-alanine) were similar at around 5 mM (at 100 μM S-adenosylmethionine (AdoMet)). Additionally, the Vmax values were also comparable for all three methyl acceptors (respectively 1216, 1290 and 1697 nmol.mg^-1.h^-1). Adenosyl-homocysteine (AdoHCy) acts as a strong product inhibitor of N-methyltransferase; 50% inhibition was achieved at 40 μM AdoHCy at 10 mM β-alanine and 100 μM AdoMet. Moreover, at 10 mM β-alanine, AdoMet exhibited substrate inhibition above 200 μM.
2. S-adenosyl-L-methionine + N-methyl-β-alanine => H+ + N,N-dimethyl-β-alanine + S-adenosyl-L-homocysteine (EC 2.1.1)
   enzyme: N-methyltransferase [Limonium latifolium], gene not recorded; inhibited by S-adenosyl-L-homocysteine; evidence: PMID 11457974. Note: The homodimeric N-methyltransferase isolated from Limonium latifolium leaf tissue catalyze all three step of the β-alanine betaine biosynthesis from β-alanine. The apparent Km values for the three substrates (β-alanine, N-methyl-β-alanine and N,N-dimethyl-β-alanine) were similar at around 5 mM (at 100 μM S-adenosylmethionine (AdoMet)). Additionally, the Vmax values were also comparable for all three methyl acceptors (respectively 1216, 1290 and 1697 nmol.mg^-1.h^-1). Adenosyl-homocysteine (AdoHCy) acts as a strong product inhibitor of N-methyltransferase; 50% inhibition was achieved at 40 μM AdoHCy at 10 mM β-alanine and 100 μM AdoMet. Moreover, at 10 mM β-alanine, AdoMet exhibited substrate inhibition above 200 μM.
3. S-adenosyl-L-methionine + N,N-dimethyl-β-alanine => H+ + β-alanine betaine + S-adenosyl-L-homocysteine (EC 2.1.1)
   enzyme: N-methyltransferase [Limonium latifolium], gene not recorded; inhibited by S-adenosyl-L-homocysteine; evidence: PMID 11457974. Note: The homodimeric N-methyltransferase isolated from Limonium latifolium leaf tissue catalyze all three step of the β-alanine betaine biosynthesis from β-alanine. The apparent Km values for the three substrates (β-alanine, N-methyl-β-alanine and N,N-dimethyl-β-alanine) were similar at around 5 mM (at 100 μM S-adenosylmethionine (AdoMet)). Additionally, the Vmax values were also comparable for all three methyl acceptors (respectively 1216, 1290 and 1697 nmol.mg^-1.h^-1). Adenosyl-homocysteine (AdoHCy) acts as a strong product inhibitor of N-methyltransferase; 50% inhibition was achieved at 40 μM AdoHCy at 10 mM β-alanine and 100 μM AdoMet. Moreover, at 10 mM β-alanine, AdoMet exhibited substrate inhibition above 200 μM.

Identifier: PWY-4021
Pathway class: Betaine Biosynthesis; Other Amino Acid Degradation
Expected taxonomic range: Plumbaginaceae
References: PMID 11457974

Summary:
General information: Quaternary ammonium compounds (QACs) are produced by many plants, bacteria and marine algae in response to abiotic stresses such as drought, salinity and hypoxia. Most members of the highly stress-tolerant plant family Plumbaginaceae accumulate β-alanine betaine as osmoprotectant. Its potential role in plant tolerance to salinity and hypoxia makes it an interesting target for metabolic engineering. The utilization of another QAC: glycine betaine, was attempted which failed to achieve the expected stress-tolerance in transgenic plants due to the limited availability of the substrate choline required for glycine betaine synthesis. Unlike glycine betaine, β-alanine does not require choline or oxygen for its biosynthesis, and has therefore been suggested to be a better osmoprotectant under saline and hypoxic conditions. Enzymes: The β-alanine betaine biosynthesis pathway in Limonium latifolium requires three rounds of N-methylation, each of which is performed by the same N-methyltransferase encoded by the BANMT1 gene. The enzyme converts each methyl acceptor (β-alanine, N-methyl-β-alanine and N,N-dimethyl-β-alanine) with similar catalytic efficiency [PMID 11457974].
